Mycolic acid biosynthesis in Mycobacterium tuberculosis (strain ATCC 35801 / TMC 107 / Erdman)

Class: Lipid metabolism

Member: 3-oxoacyl-[acyl-carrier-protein] synthase 1, gene kasA (ERDMAN_2470), UniProt H8ESN0, EC 2.3.1.293
  an ultra-long-chain mono-unsaturated fatty acyl-[ACP] + malonyl-[ACP] + H(+) => a 3-oxo-ultra-long-chain mono-unsaturated fatty acyl-[ACP] + holo-[ACP] + CO2 [RHEA:65312]
  Location: Cytoplasm
  Evidence for the pathway: by similarity
